Pathway figure: Beta-Adrenergic receptors potentiate glutamate release at cerebrocortical nerve terminals
Paper: β-Adrenergic Receptors Activate Exchange Protein Directly Activated by cAMP (Epac), Translocate Munc13-1, and Enhance the Rab3A-RIM1α Interaction to Potentiate Glutamate Release at Cerebrocortical Nerve Terminals. Jose J. Ferrero, et al. J Biol Chem. 2013 Oct 25;288(43):31370-31385. PMC3829451, F8

Caption: β-Adrenergic receptors potentiate glutamate release at cerebrocortical nerve terminals. Shown is a scheme illustrating the putative signaling pathway activated by βARs. The βAR agonist isoproterenol stimulates the Gs protein, adenylyl cyclase thereby increasing cAMP levels. cAMP in turn activates Epac, which can promote PLC-dependent PIP2 hydrolysis to produce DAG. This DAG activates and translocates Munc13-1, an active zone protein essential for synaptic vesicle priming. Activation of the Epac protein also enhances the interaction between the GTP-binding protein Rab3A and the active zone protein Rim1α. These events promote the subsequent release of glutamate in response to Ca2+ influx. AC, adenylate cyclase.
